Target: NABP2
Organism: Homo sapiens
Identifier: Q9BQ15
Protein name: SOSS complex subunit B1

Regulation collected from pathway and interaction resources:
1. ATM (Serine-protein kinase ATM) activates NABP2 [IntAct, PhosphoSite, REACH, SIGNOR, SPIKE, Sparser, Wang, dbPTM, iPTMnet; PMID 18449195, 23178594, 25249620, 28448822, 21051358, 26170237, 32576812]
2. PRKDC (DNA-dependent protein kinase catalytic subunit) acts on NABP2 [PhosphoSite, RLIMS-P, Sparser; PMID 28448822, 30996823]
3. CUL1+RBX1+SKP1 complex inhibits NABP2 [SIGNOR; PMID 25249620]
4. FBXL5 (F-box/LRR-repeat protein 5) inhibits NABP2 [SIGNOR; PMID 25249620]
5. AR (Androgen receptor) regulates transcription of NABP2 [HTRIdb; PMID 20610535]
6. Phosphorylation at Thr117 by ATM [PhosphoSite, REACH, SIGNOR, Sparser, dbPTM; PMID 18449195, 21051358, 25249620, 26170237, 32576812]
7. Phosphorylation at Ser134 by PRKDC [PhosphoSite, RLIMS-P, Sparser; PMID 28448822, 30996823]
8. Binding partners, no direction known: INTS3 [HINT, IntAct, SPIKE; PMID 19683501, 23986477, 24630995, 28506294, 33961781, 38570683, 19605351]

Intercellular roles and location: intracellular